Curated chemical-gene interactions, Comparative Toxicogenomics Database
Organism: Homo sapiens

The compound results in increased expression of protein:
- RAP1A, RHOA, RHOB (PMID 12671036)
- TXN (PMID 19123792)

The compound results in increased expression of mRNA:
- CXCL8, MAFF (PMID 20491607)
- TXN (PMID 19123792)

Interactions in context:
- the compound inhibits the reaction [CYP2B6 protein results in increased hydrolysis of Bupropion] (PMID 18611395)
- KEAP1 protein inhibits the reaction [the compound results in increased expression of TXN mRNA] (PMID 19123792)
- the compound promotes the reaction [NFE2L2 protein binds to TXN enhancer] (PMID 19123792)
- Mevalonic Acid affects the reaction [the compound results in increased expression of RAP1A protein] (PMID 12671036)
- Mevalonic Acid affects the reaction [the compound results in increased expression of RHOA protein] (PMID 12671036)
- Mevalonic Acid affects the reaction [the compound results in increased expression of RHOB protein] (PMID 12671036)

Compound: perillaldehyde (MeSH C033342)
